One subsystem of iECO26_1355, a genome-scale metabolic model of Escherichia coli O26:H11 str. 11368: 1 reaction.

1. Urocanase, EC 4.2.1.49
   H2O + Urocanate → 4-Imidazolone-5-propanoate  (cytosol) Closed in the default model.

Subsystem: Histidine metabolism